Transcription factor: MYC (MYC proto-oncogene, bHLH transcription factor)
Species: Homo sapiens
Database: HTRIdb
Content: experimentally verified transcription factor binding to human genes, grouped by technique and paper

Chromatin Immunoprecipitation coupled with microarray, PMID 18414489 (154):
ABAT, ABHD4, ACHE, AGPS, AHNAK, ANP32E, APOB, AQP3, AQP7, ARPC5L, B4GALT1, BAG1, C11orf58, C1orf159, C1QTNF6, CCDC181, CCDC38, CD2, CD58, CDC6, CDH4, CDK11B, CEP72, CFB, CNN1,
CPLANE1, CUL4A, CZIB, DCUN1D2, DTYMK, EEF1G, EMC9, EPOR, ERMAP, ESR2, FAM135B, FAM174C, GNB1, GNLY, GPANK1, GPATCH4, GPS1, GTPBP4, H2AC18, H2AX, H2AZ2, HDAC4, HDGF, HSD17B6, HYOU1,
IDI1, IER2, IGF2BP1, IPO4, IRF9, JUNB, KIF16B, KPNB1, LPCAT1, LRRC59, MARS1, MAT2A, MCM3AP-AS1, MEST, METTL26, MRPS23, NCAPG2, NFATC1, NKAIN1, NME1, NME2, NOLC1, NTNG1, NXF1, OVOL2,
PAX8, PCK2, PGC, PGM5, PHF2, PHLDA2, PIP4P1, PLEKHO1, PNP, POLDIP2, POP1, PPIA, PREX1, PRIM1, PRKCD, PRKCSH, PSEN2, PSMB3, PTPN18, PTPRS, PTRH2, RAB20, RAMP3, RAPGEFL1, RBM8A,
RNASEH2A, RPL15, RPS6KB1, RPUSD1, SEMA4G, SEPTIN1, SERPINE1, SLC25A6, SLC3A2, SLC67A1-AS, SLC7A5, SLC9A3, SLF2, SLX9, SNRPF, SNX5, SPAG5, SRSF1, STARD7, STK11, SUMO3, SYTL2, TGM1, THAP4, THBS2,
THOC3, TKT, TMEM160, TMEM97, TNFRSF4, TRIP13, TSEN2, TSPYL2, TTC33, TUBD1, TXNIP, UBE2G2, UIMC1, USP39, USP49, VARS1, VGF, VMA22, VPS50, VWA7, WDR90, YARS1, YBX1, YPEL3, ZBTB21,
ZFYVE26, ZNF276, ZNF571, ZNF750

Chromatin Immunoprecipitation, PMID 11274400 (1):
- TERT (telomerase reverse transcriptase)

Chromatin Immunoprecipitation, PMID 12360408 (1):
IER3

Chromatin Immunoprecipitation, PMID 12695333 (230):
JUN, UCP1, SLBP, MET, NEFM, NR1D1, LMNA, MKRN4P, ACADM, RPL10, FGFR4, PPID, MSN, SNX1, PRKDC, H2AZ1, LTB, MDM2, SLC19A1, ICAM1, TGFB1, FOSL1, ATF7, SYNGR2, LBR,
APEX1, EIF5A2, INSR, AMD1, GSK3B, MAGEA3, CHRNB1, EPB42, CXCL2, UBA52, NID1, MUC5B, IRF3, EGR3, DRC4, HIF1A, MELTF, NIT1, FECH, EPHX1, GAPDH, CR2, MPO, PTMA, RARA,
ARSB, PKP1, CASP8, NRAS, BRCA2, TAF8, TSC2, HNRNPDL, AKAP1, ETS2, PSAP, ACOX1, HOXD13, ACP3, SIRT1, PRTN3, VAMP2, BMP4, RBM3, HBB, CCKBR, SIM2, OCA2, ID3, CD63,
ASCL2, CTSF, ITGB1, CLCN6, BCL3, ZFP36, APC, MGST1, HDAC3, CASP9, BSG, RPS15, AMPD3, HSP90AA2P, MST1, SNHG5, IL13, PSMB1, MEN1, ACE, AHSG, MCM7, ACTG1, HBA2, IFRD2,
SMAD7, SLC4A2, FXN, CCL14, STMN1, COL4A1, FUT1, BCL2L12, RHOG, NOD1, VHL, ITGA6, DCK, SQSTM1, H4C11, GSTP1, APP, FOXM1, RPL13A, HSPE1, S1PR1, ACP5, SRD5A1, GLA, AMPD2,
BAX, MYBL2, MTHFR, AVP, E2F1, CLNS1A, EIF4A1, WT1, RPS6, PI3, HMOX1, NTN3, MYCL, GPR4, EIF4E, POLB, TCF12, BLK, IL2, ID2, RPS19, ISG20, CST5, TGFB2, PPP1R7,
NTHL1, ATP1A2, GAL, HBA1, TNFRSF8, ENO1, RPL19, HMGN2, TGFB3, INSM1, NOTCH4, GALT, TCIRG1, PAICS, PPAT, ALDH2, POLD2, SLA, QDPR, RPL22, TOP1, BCL2, AKR1A1, CSTB, RARB,
UROD, NUCLEOLIN, HSPA8, HMBS, NHERF2, IMPA2, RCC1, LAMB2, PQBP1, MAN2A2, PTGER2, POLR3D, RIDA, CEBPA, HSPD1, PHB1, MNX1, PLA2G4A, PER1, SURF6, SRM, TPM2, PTEN, IL11RA, FASN,
ELK1, KLF1, H4C4, PARP1, CD79B, IRF2, DKC1, CBS, PEX3, TOMM20, MUC1, PDHA1, BBC3, FPGS, UCP3, CEACAM5, TFRC, ARF1, TXN, STAT6, ATF4, SLC2A4, ARF4, HSD11B2, ACO2,
RPL27A, RGS2, ZNF146, FAH, HERPUD1

Chromatin Immunoprecipitation, PMID 15021909 (2):
DDIT3, GADD45A

Chromatin Immunoprecipitation, PMID 15208653 (1):
CDK4

Chromatin Immunoprecipitation, PMID 15474507 (1):
CDKN1A

Chromatin Immunoprecipitation, PMID 16596619 (1):
MYC

Chromatin Immunoprecipitation, PMID 18500556 (1):
- DFFA (DNA fragmentation factor subunit alpha)

Chromatin Immunoprecipitation, PMID 20206243 (1):
NOL7

CpG Chromatin Immunoprecipitation, PMID 12747840 (117):
DMAC2L CBX3 RFC2 PCBD2 MTERF1 TUBG2 U2SURP RPL26 C9orf43 ZNF451 DDX11 CRAT SLC25A3 TSFM SLC28A2 CBX5 RPS16 H2BC7 CRIPT CSDE1 ACYP2 NFKBIL1 PFDN6 BZW1 PIK3C3
NAT10 COX7A2L FGF9 PSMG1 MFAP1 ASB16 RBBP4 LTA4H ESD CXXC1 SFMBT1 RBM39 ZNF234 HOXD3 CLINT1 CMAS GNL3 CLP1 DLEU2 NAP1L1 CASP8AP2 HNRNPA1 ENTPD7 WNT10B KLK10
FXR1 NXT1 RAD51 GOLPH3 EIF4EBP2 ZNF304 ALG5 CLUL1 CCNB1 SNRPB SLC25A28 PIGF TOB2P1 METTL1 MBD1 DLEU1 MEIS2 EXOSC8 SMN1 GTF2H2 H4C14 DDX18 AQR NUP155 MTHFD1
CDC25C HBP1 LAIR2 SNRPB2 DPY30 HNRNPA2B1 SLIT1 CCT5 YBX3 POLE3 SPAST ALDH9A1 ZSCAN9 UBE2C ADCY9 EIF4B PEX14 ZNF271P NFIL3 SEC23B ZFP36L1 HINT1 EIF3C ATP6V1G2 LMX1B
SMARCAD1 THRAP3 RPL3 TMEM126A KIAA1586 ARFGAP2 WDR36 UXT TYMS THBS4 H2AC7 LAIR1 MEIS1 PTPA SFXN3 RPL27 PRDM8

Electrophoretic Mobility Shift Assay, PMID 17881732 (1):
- CCND1 (cyclin D1)

Electrophoretic Mobility Shift Assay, PMID 19111069 (1):
BRD7

Electrophoretic Mobility Shift Assay, PMID 19789310 (1):
- ODC1 (ornithine decarboxylase 1)
